kanamycin A + ATP = 4'-adenylylkanamycin A + diphosphate
Rhea reaction RHEA:83671

Left side:
- kanamycin A [kanamycin A(4+)]: CHEBI:58214; formula C18H40N4O11, charge 4; SMILES [NH3+]C[C@H]1O[C@H](O[C@H]2[C@H](O)[C@@H](O[C@H]3O[C@H](CO)[C@@H](O)[C@H]([NH3+])[C@H]3O)[C@H]([NH3+])C[C@@H]2[NH3+])[C@H](O)[C@@H](O)[C@@H]1O
- ATP [ATP(4−)]: CHEBI:30616; formula C10H12N5O13P3, charge -4; SMILES Nc1ncnc2c1ncn2[C@@H]1O[C@H](COP(=O)([O-])OP(=O)([O-])OP(=O)([O-])[O-])[C@@H](O)[C@H]1O
Right side:
- 4'-adenylylkanamycin A [4'-adenylylkanamycin A(3+)]: CHEBI:233199; formula C28H51N9O17P, charge 3; SMILES Nc1ncnc2c1ncn2[C@@H]1O[C@H](COP(=O)([O-])O[C@H]2[C@H](O)[C@@H](O)[C@@H](O[C@H]3[C@H](O)[C@@H](O[C@H]4O[C@H](CO)[C@@H](O)[C@H]([NH3+])[C@H]4O)[C@H]([NH3+])C[C@@H]3[NH3+])O[C@@H]2C[NH3+])[C@@H](O)[C@H]1O
- diphosphate [diphosphate(3−)]: CHEBI:33019; formula HO7P2, charge -3; SMILES O=P([O-])([O-])OP(=O)([O-])O
Reaction SMILES (left to right): [NH3+]C[C@H]1O[C@H](O[C@H]2[C@H](O)[C@@H](O[C@H]3O[C@H](CO)[C@@H](O)[C@H]([NH3+])[C@H]3O)[C@H]([NH3+])C[C@@H]2[NH3+])[C@H](O)[C@@H](O)[C@@H]1O.NC1=NC=NC2=C1N=CN2[C@@H]1O[C@H](COP(=O)([O-])OP(=O)([O-])OP(=O)([O-])[O-])[C@@H](O)[C@H]1O>>NC1=NC=NC2=C1N=CN2[C@@H]1O[C@H](COP(=O)([O-])O[C@H]2[C@H](O)[C@@H](O)[C@@H](O[C@H]3[C@H](O)[C@@H](O[C@H]4O[C@H](CO)[C@@H](O)[C@H]([NH3+])[C@H]4O)[C@H]([NH3+])C[C@@H]3[NH3+])O[C@@H]2C[NH3+])[C@@H](O)[C@H]1O.O=P([O-])([O-])OP(=O)([O-])O
Status: approved, chemically balanced.

Enzymes curated in Swiss-Prot (2 proteins, 2 organisms):
- Bacillus sp: knt, Aminoglycoside nucleotidyltransferase (4') (P05058; experimental; PMID:6090428)
- Staphylococcus aureus: knt, Aminoglycoside nucleotidyltransferase (4') (P05057; physiological direction left-to-right; experimental; PMID:21040710, PMID:6090428)

Literature: PMID:21040710
